Mcf2l (MGI:MGI:103263)
GO-CAM causal activity model. Organism: Mus musculus.

Annotated activities:
- Mcf2l has 1-phosphatidylinositol binding [direct assay: PMID 12637522]
- Mcf2l has guanyl-nucleotide exchange factor activity [direct assay: PMID 12637522]
- Mcf2l acts causally upstream of or within Rho protein signal transduction [direct assay: PMID 12637522]
- Mcf2l acts causally upstream of or within positive regulation of transcription by RNA polymerase II [genetic interaction: PMID 17000758]
- Mcf2l has protein binding; input Ccpg1 [physical interaction: PMID 17000758]
Other statements:
- Mcf2l (located in lamellipodium) [direct assay: PMID 12637522]
- Mcf2l (located in membrane) [direct assay: PMID 12637522]